Reaction: Pyruvate + H+ + Deamino-NADH <-> L-Lactate + Deamino-NAD+ (SABIO-RK)

Lactobacillus pentosus: L-lactate dehydrogenase (EC 1.1.1.27), ldh (P56511). Source: D- and L-lactic acid dehydrogenases in Lactobacillus plantarum (PMID 13815938).
  - Pyruvate + Deamino-NADH + H+ => L-Lactate + Deamino-NAD+; rate law Michaelis-Menten; pH 7.5, 25 °C; Km(Pyruvate) 0.00013 M, concentration(unknown compound) 0.002 katal l^-1, concentration(Pyruvate) 0.002 to 0.01 M, concentration(Deamino-NADH) 0.00075 M